Paucin
KEGG compound C09525

Properties
* Formula: C23H32O10
* Exact mass: 468.1995
* Mol weight: 468.49

Classification
* Phytochemical compounds > Terpenoids > Sesquiterpenoids (C15) > Pseudoguaianolide

Cross-references
* CAS: 26836-43-1
* PubChem: 11716
* KNApSAcK: C00003346
* NIKKAJI: J28.609E
